Reaction: alpha-L-mannose (MNXM41427) [side 1] = alpha-L-mannose (MNXM41427) [side 2]
Mass and charge balanced. Transport between compartments.
Compounds:
- alpha-L-mannose (MNXM41427; chebi:37680), C6H12O6, charge 0, SMILES OC[C@@H]1O[C@@H](O)[C@H](O)[C@H](O)[C@H]1O

The same reaction in each source database:
- ModelSEED: alpha-L-mannose [outside] = alpha-L-mannose [inside]

Names: TRANS-RXNAVI-26433.ce.brachyexp.CPD-11613_CPD-11613

Source identifiers: ModelSEED rxn29401
MetaNetX MNXR178737
